Pathway: S-adenosyl-L-methionine biosynthesis
Organism: Prochlorococcus marinus (strain MIT 9515)

Class: Amino-acid biosynthesis

Sub-pathway: S-adenosyl-L-methionine from L-methionine
Step 1 of 1: S-adenosylmethionine synthase, gene metK (P9515_03441), UniProt A2BUU2, EC 2.5.1.6
  L-methionine + ATP + H2O = S-adenosyl-L-methionine + phosphate + diphosphate [RHEA:21080]
  Cofactors: Mg(2+), K(+)
  Location: Cytoplasm
  Function: Catalyzes the formation of S-adenosylmethionine (AdoMet) from methionine and ATP. The overall synthetic reaction is composed of two sequential steps, AdoMet formation and the subsequent tripolyphosphate hydrolysis which occurs prior to release of AdoMet from the enzyme.
  Evidence for the pathway: by sequence model
